Pathway figure: Pathway map of NOD-like receptor signaling in independent JU-RME
Paper: Entropy-based divergent and convergent modular pattern reveals additive and synergistic anticerebral ischemia mechanisms. Yanan Yu, et al. Exp Biol Med (Maywood). 2016 Dec;241(18):2063-2074. PMC5102139, F8
Automatic matches of the figure's words to Homo sapiens gene names (unchecked): FES, NOD2, NAIP

Caption: Pathway map of NOD-like receptor signaling in independent JU-RME. List genes are marked in red star. (A color version of this figure is available in the online journal.)
